MNXR148188: CMP-N-acetylneuraminate:lactosylceramide alpha-2,3-N-acetylneuraminyltransferase

Reaction: CMP + GM3 = CMP-N-acetyl-beta-neuraminate + LacCer
Not balanced or not checked.
EC numbers: 2.4.99.11 (Transferred entry: 2.4.99.1); 2.4.99.9 (Transferred entry: 2.4.3.9)

The same reaction in each source database:
- ModelSEED rxn06393 (CMP-N-acetylneuraminate:lactosylceramide alpha-2,3-N-acetylneuraminyltransferase; CMP-N-acetylneuraminate:lactosylceramide; CMP-N-acetylneuraminate:lactosylceramide alpha-2,6-N-acetylneuraminyltransferase; R03488; alpha-2,3-N-acetylneuraminyltransferase): CMP-N-acetylneuraminate + LacCer = CMP + H+ + GM3
